CEACAM8: innate immunity interactions
Curated in InnateDB. Organism: Homo sapiens.

- CEACAM1 interacts with CEACAM8 (physical association). sandwich immunoassay, granulocyte, peripheral blood, PMID 11994468
- ITGAM interacts with CEACAM8 (physical association). coimmunoprecipitation, eosinophil, peripheral blood, PMID 18056392